unm_swuv9a (ZFIN:ZDB-GENE-150729-8)
GO-CAM causal activity model. Organism: Danio rerio.

Annotated activities:
- ZDB-GENE-150729-8 acts causally upstream of or within liver development [PMID 25824031]
- ZDB-GENE-150729-8 acts causally upstream of or within digestive tract development [PMID 25824031]